# urease
KEGG ortholog K01427
Symbol: URE
EC: 3.5.1.5

## Reactions catalysed
- Urea + H2O <=> CO2 + 2 Ammonia (R00131)
- Urea + 2 H2O <=> HCO3- + 2 Ammonia (R13420)

## Pathways
- Arginine biosynthesis (map00220)
- Purine metabolism (map00230)
- Atrazine degradation (map00791)
- Metabolic pathways (map01100)
- Microbial metabolism in diverse environments (map01120)

## Functional classification
- Enzymes > 3. Hydrolases > 3.5  Acting on carbon-nitrogen bonds, other than peptide bonds > 3.5.1  In linear amides > 3.5.1.5  urease

## Genes in model organisms
- Arabidopsis thaliana (thale cress): URE
- Schizosaccharomyces pombe (fission yeast): ure2
- Oryza sativa japonica (Japanese rice): OsJ_35660

## Cross-references
- GO: 0009039

## References
- Witte CP et al. Identification of three urease accessory proteins that are required for urease activation in Arabidopsis. Plant Physiol 139:1155-62 (2005) doi:10.1104/pp.105.070292
